Proposed pathway for the metabolic reduction of chloramphenicol
Chloramphenicol Is a Substrate for a Novel Nitroreductase Pathway in Haemophilus influenzae . Arnold L. Smith, et al. Antimicrob Agents Chemother. 2007 Aug;51(8):2820-2829. PMC1932534, F5

Proposed pathway for the metabolic reduction of chloramphenicol. The nitroso intermediate and the final products were identified by MS analysis. The 1,3-diol was the predominant product observed in the 1H NMR analysis.
